Kinetic measurements of one enzymatic reaction (part 2 of 2)
Homo sapiens: argininosuccinate synthase (EC 6.3.4.5).
  - L-Aspartate + ATP + L-Citrulline => N(omega)-(L-Arginino)succinate + Diphosphate + AMP; rate law Michaelis-Menten; 37 °C; concentration(L-Citrulline) 0.0001 to 0.001 M, Km(L-Citrulline) 0.0061 M
  - L-Aspartate + ATP + L-Citrulline => Diphosphate + N(omega)-(L-Arginino)succinate + AMP; rate law Michaelis-Menten; 37 °C; Km(L-Citrulline) 0.00024 M, concentration(L-Citrulline) 0.0001 to 0.001 M
  - ATP + L-Citrulline + L-Aspartate => Diphosphate + AMP + N(omega)-(L-Arginino)succinate; Km(L-Aspartate) 3e-05 M, Km(L-Citrulline) 4.5e-05 M, Km(ATP) 0.00018 M
  - ATP + L-Aspartate + L-Citrulline => N(omega)-(L-Arginino)succinate + AMP + Diphosphate; Km(ATP) 0.00015 M, Km(L-Aspartate) 2e-05 M, Km(L-Citrulline) 4e-05 M
Homo sapiens: argininosuccinate synthase (EC 6.3.4.5), ASS1 (P00966). Source: Detection of kinetically abnormal argininosuccinate synthase in neonatal citrullinemia by conversion of citrulline to arginine in intact fibroblasts (PMID 2791302).
  - ATP + L-Aspartate + L-Citrulline => N(omega)-(L-Arginino)succinate + AMP + Diphosphate; tissue skin fibroblast; rate law Michaelis-Menten; 37 °C; Km(L-Citrulline) 0.00023 ± 3e-05 M, concentration(L-Citrulline) 0.0001 to 0.001 M
  - L-Citrulline + L-Aspartate + ATP => Diphosphate + N(omega)-(L-Arginino)succinate + AMP; tissue skin fibroblast; rate law Michaelis-Menten; 37 °C; Km(L-Citrulline) 0.00027 M, concentration(L-Citrulline) 0.0001 to 0.001 M
  - ATP + L-Citrulline + L-Aspartate => Diphosphate + N(omega)-(L-Arginino)succinate + AMP; tissue skin fibroblast; rate law Michaelis-Menten; 37 °C; Km(L-Citrulline) 0.00023 M, concentration(L-Citrulline) 0.0001 to 0.001 M
  - L-Citrulline + L-Aspartate + ATP => Diphosphate + N(omega)-(L-Arginino)succinate + AMP; tissue skin fibroblast; rate law Michaelis-Menten; pH 8.5, 37 °C; specific enz. activity 5.5e-09 ± 8.056e-10 mol s^-1 g^-1, concentration(L-Aspartate) 0.005 M, concentration(L-Citrulline) 0.001 to 0.02 M, Km(L-Citrulline) 5.7e-05 ± 1e-05 M, concentration(ATP) 0.0009 M
  - ATP + L-Aspartate + L-Citrulline => AMP + Diphosphate + N(omega)-(L-Arginino)succinate; tissue skin fibroblast; rate law Michaelis-Menten; pH 8.5, 37 °C; concentration(L-Citrulline) 0.001 to 0.02 M, specific enz. activity 4.444e-11 mol s^-1 g^-1, Km(L-Citrulline) 0.00063 M, concentration(ATP) 0.0009 M, concentration(L-Aspartate) 0.005 M
  - L-Citrulline + L-Aspartate + ATP => AMP + N(omega)-(L-Arginino)succinate + Diphosphate; tissue skin fibroblast; rate law Michaelis-Menten; pH 8.5, 37 °C; concentration(L-Aspartate) 0.005 M, concentration(L-Citrulline) 0.001 to 0.02 M, concentration(ATP) 0.0009 M, Km(L-Citrulline) 7.5e-05 M, specific enz. activity 1.194e-10 mol s^-1 g^-1
  - L-Citrulline + ATP + L-Aspartate => AMP + N(omega)-(L-Arginino)succinate + Diphosphate; tissue skin fibroblast; rate law Michaelis-Menten; pH 8.5, 37 °C; Km(L-Citrulline) 6.1e-05 M, concentration(ATP) 0.0009 M, specific enz. activity 1.611e-10 mol s^-1 g^-1, concentration(L-Citrulline) 0.001 to 0.02 M, concentration(L-Aspartate) 0.005 M
  - ATP + L-Aspartate + L-Citrulline => N(omega)-(L-Arginino)succinate + AMP + Diphosphate; tissue skin fibroblast; rate law Michaelis-Menten; pH 8.5, 37 °C; concentration(ATP) 0.0009 M, concentration(L-Citrulline) 0.001 to 0.02 M, Km(L-Citrulline) 6.8e-05 M, concentration(L-Aspartate) 0.005 M, specific enz. activity 2.056e-10 mol s^-1 g^-1
  - L-Citrulline + ATP + L-Aspartate => AMP + N(omega)-(L-Arginino)succinate + Diphosphate; tissue skin fibroblast; rate law Michaelis-Menten; pH 8.5, 37 °C; concentration(L-Citrulline) 0.005 M, concentration(L-Aspartate) 0.001 to 0.02 M, Km(L-Aspartate) 1.4e-05 ± 3e-06 M, specific enz. activity 5.5e-09 ± 8.056e-10 mol s^-1 g^-1, concentration(ATP) 0.0009 M
  - ATP + L-Aspartate + L-Citrulline => N(omega)-(L-Arginino)succinate + Diphosphate + AMP; tissue skin fibroblast; rate law Michaelis-Menten; pH 8.5, 37 °C; Km(L-Aspartate) 0.00014 M, concentration(ATP) 0.0009 M, concentration(L-Aspartate) 0.001 to 0.02 M, concentration(L-Citrulline) 0.005 M, specific enz. activity 4.444e-11 mol s^-1 g^-1
  - L-Aspartate + ATP + L-Citrulline => AMP + N(omega)-(L-Arginino)succinate + Diphosphate; tissue skin fibroblast; rate law Michaelis-Menten; pH 8.5, 37 °C; specific enz. activity 1.194e-10 mol s^-1 g^-1, concentration(ATP) 0.0009 M, concentration(L-Aspartate) 0.001 to 0.02 M, Km(L-Aspartate) 1.8e-05 M, concentration(L-Citrulline) 0.005 M
  - L-Citrulline + ATP + L-Aspartate => Diphosphate + N(omega)-(L-Arginino)succinate + AMP; tissue skin fibroblast; rate law Michaelis-Menten; pH 8.5, 37 °C; Km(L-Aspartate) 1.3e-05 M, concentration(L-Aspartate) 0.001 to 0.02 M, concentration(L-Citrulline) 0.005 M, concentration(ATP) 0.0009 M, specific enz. activity 1.611e-10 mol s^-1 g^-1
  - L-Aspartate + L-Citrulline + ATP => Diphosphate + N(omega)-(L-Arginino)succinate + AMP; tissue skin fibroblast; rate law Michaelis-Menten; pH 8.5, 37 °C; specific enz. activity 2.056e-10 mol s^-1 g^-1, concentration(ATP) 0.0009 M, concentration(L-Citrulline) 0.005 M, Km(L-Aspartate) 2.3e-05 M, concentration(L-Aspartate) 0.001 to 0.02 M
  - L-Citrulline + L-Aspartate + ATP => Diphosphate + N(omega)-(L-Arginino)succinate + AMP; tissue skin fibroblast; rate law Michaelis-Menten; pH 8.5, 37 °C; specific enz. activity 5.5e-09 ± 8.056e-10 mol s^-1 g^-1, Km(ATP) 9.8e-05 ± 1e-05 M, concentration(ATP) 0.00018 to 0.0036 M, concentration(L-Aspartate) 0.005 M, concentration(L-Citrulline) 0.005 M
  - L-Aspartate + ATP + L-Citrulline => Diphosphate + AMP + N(omega)-(L-Arginino)succinate; tissue skin fibroblast; rate law Michaelis-Menten; pH 8.5, 37 °C; specific enz. activity 4.444e-11 mol s^-1 g^-1, concentration(ATP) 0.00018 to 0.0036 M, concentration(L-Aspartate) 0.005 M, Km(ATP) 7.9e-05 M, concentration(L-Citrulline) 0.005 M
  - ATP + L-Aspartate + L-Citrulline => N(omega)-(L-Arginino)succinate + Diphosphate + AMP; tissue skin fibroblast; rate law Michaelis-Menten; pH 8.5, 37 °C; specific enz. activity 1.194e-10 mol s^-1 g^-1, Km(ATP) 8.8e-05 M, concentration(L-Aspartate) 0.005 M, concentration(L-Citrulline) 0.005 M, concentration(ATP) 0.00018 to 0.0036 M
  - L-Aspartate + ATP + L-Citrulline => AMP + N(omega)-(L-Arginino)succinate + Diphosphate; tissue skin fibroblast; rate law Michaelis-Menten; pH 8.5, 37 °C; concentration(ATP) 0.00018 to 0.0036 M, concentration(L-Citrulline) 0.005 M, specific enz. activity 1.611e-10 mol s^-1 g^-1, concentration(L-Aspartate) 0.005 M, Km(ATP) 0.0001 M
  - ATP + L-Aspartate + L-Citrulline => Diphosphate + N(omega)-(L-Arginino)succinate + AMP; tissue skin fibroblast; rate law Michaelis-Menten; pH 8.5, 37 °C; specific enz. activity 2.056e-10 mol s^-1 g^-1, Km(ATP) 9.7e-05 M, concentration(L-Aspartate) 0.005 M, concentration(ATP) 0.00018 to 0.0036 M, concentration(L-Citrulline) 0.005 M
Homo sapiens: argininosuccinate synthase (EC 6.3.4.5), ASS1 (P00966). Source: Isolation and characterization of argininosuccinate synthetase from human liver (PMID 518841).
  - L-Citrulline + L-Aspartate + ATP => N(omega)-(L-Arginino)succinate + Diphosphate + AMP; tissue liver; pH 7.5, 37 °C; Vmax 7e-05 mol s^-1 g^-1, Km(L-Citrulline) 1.6e-05 M, Km(L-Aspartate) 1.7e-05 M, Km(ATP) 4.1e-05 M
Rattus norvegicus: argininosuccinate synthase (EC 6.3.4.5).
  - L-Citrulline + ATP + L-Aspartate => AMP + N(omega)-(L-Arginino)succinate + Diphosphate; pH 7.5, 25 °C; Km(ATP) 0.00015 M, concentration(ATP) 0.001 M, concentration(L-Citrulline) 0.005 M, concentration(L-Aspartate) 0.005 M, Km(L-Citrulline) 4.4e-05 M, Km(L-Aspartate) 2e-05 M, specific enz. activity 3.5e-05 katal g^-1
Sus scrofa: argininosuccinate synthase (EC 6.3.4.5).
  - ATP + L-Citrulline + L-Aspartate => Diphosphate + N(omega)-(L-Arginino)succinate + AMP; pH 7.5, 37 °C; Km(L-Aspartate) 5.4e-05 ± 3e-06 M, concentration(ATP) 0.005 M, concentration(L-Citrulline) 0.01 M, Vmax 0.03217 ± 0.001167 mol s^-1 g^-1, concentration(L-Aspartate) 2.5e-05 to 0.005 M
  - ATP + L-Aspartate + L-Citrulline => AMP + Diphosphate + N(omega)-(L-Arginino)succinate; pH 7.5, 37 °C; concentration(L-Aspartate) 0.005 M, Vmax 0.143 ± 0.012 mol s^-1 g^-1, concentration(ATP) 0.0005 to 0.025 M, concentration(L-Citrulline) 0.01 M, Km(ATP) 0.00024 ± 3e-05 M
Sus scrofa: argininosuccinate synthase (EC 6.3.4.5). Source: Compartmentation and kinetics of urea cycle enzymes in porcine enterocytes (PMID 9734336).
  - L-Citrulline + L-Aspartate + ATP => AMP + Diphosphate + N(omega)-(L-Arginino)succinate; tissue enterocyte; pH 7.5, 37 °C; concentration(L-Aspartate) 0.005 M, concentration(ATP) 0.0005 to 0.025 M, Vmax 0.03067 ± 0.001667 mol s^-1 g^-1, Km(ATP) 0.00286 ± 0.00016 M, concentration(L-Citrulline) 0.01 M
  - ATP + L-Aspartate + L-Citrulline => AMP + N(omega)-(L-Arginino)succinate + Diphosphate; tissue enterocyte; pH 7.5, 37 °C; concentration(ATP) 0.005 M, concentration(L-Aspartate) 0.005 M, Vmax 0.03167 ± 0.001333 mol s^-1 g^-1, concentration(L-Citrulline) 2e-05 to 0.01 M, Km(L-Citrulline) 0.00015 ± 1e-05 M
  - L-Citrulline + ATP + L-Aspartate => AMP + Diphosphate + N(omega)-(L-Arginino)succinate; tissue liver; pH 7.5, 37 °C; concentration(L-Citrulline) 0.01 M, Km(L-Aspartate) 3.1e-05 ± 2e-06 M, concentration(L-Aspartate) 2.5e-05 to 0.005 M, Vmax 0.1393 ± 0.008833 mol s^-1 g^-1, concentration(ATP) 0.005 M
  - L-Citrulline + ATP + L-Aspartate => N(omega)-(L-Arginino)succinate + Diphosphate + AMP; tissue liver; pH 7.5, 37 °C; concentration(L-Aspartate) 0.005 M, concentration(L-Citrulline) 2e-05 to 0.01 M, concentration(ATP) 0.005 M, Vmax 0.1403 ± 0.0085 mol s^-1 g^-1, Km(L-Citrulline) 6.8e-05 ± 1e-05 M

Reaction: ATP + L-Aspartate + L-Citrulline <-> Diphosphate + AMP + N(omega)-(L-Arginino)succinate (SABIO-RK)